MNXR111831: R08276

Reaction: cyclophosphamide = chloroacetaldehyde + Dechloroethylcyclophosphamide
Not balanced or not checked.
Compounds:
- cyclophosphamide (MNXM147071; chebi:4027), C7H15Cl2N2O2P, charge 0, SMILES O=P1(N(CCCl)CCCl)NCCCO1
- chloroacetaldehyde (MNXM1816; chebi:27871), C2H3ClO, charge 0, SMILES O=CCCl
- Dechloroethylcyclophosphamide (MNXM7265; chebi:80558), C5H12ClN2O2P, charge 0, SMILES O=P1(NCCCl)NCCCO1
EC numbers: 1.14.14.-; 1.14.14.1 (unspecific monooxygenase)

The same reaction in each source database:
- KEGG R08276: Cyclophosphamide <=> Dechloroethylcyclophosphamide + Chloroacetaldehyde
- ModelSEED rxn11804 (R08276): Cyclophosphamide anhydrous = 2-Chloroethanal + 3-Dechloroethylifosfamide
- ModelSEED rxn34324 (cytochrome P450, CYP711 clan  [SP:A8ITR3_CHLRE]; R_R08276_c; cytochrome P450, CYP711 clan [SP:A8ITR3_CHLRE]): Cyclophosphamide anhydrous = 2-Chloroethanal + 3-Dechloroethylifosfamide
